Causal activity model. Organism: Mus musculus.

1. activity of Dapl1 [PMID 28334846]
   occurs in: retinal pigment epithelial cell [PMID 28334846]
   is causally upstream of or within cell population proliferation [PMID 28334846]
2. activity of Dapl1 [PMID 28334846]
   is causally upstream of or within step 3 (gene expression) [PMID 28334846]
3. gene expression
   input: Cdkn1a [PMID 28334846]
4. activity of Dapl1 [PMID 28334846]
   occurs in: nucleus [PMID 28334846]
Other statements:
- Dapl1
- cell population proliferation
- molecular_function
- retinal pigment epithelial cell

Gene products: Cdkn1a, Dapl1

Model: Dapl1 mouse PMID:28334846